Automatic matches of the figure's words to Homo sapiens gene names (unchecked): ACE, NEDD4, MT-CO2
Automatic matches of the figure's words to Mus musculus gene names (unchecked): Ace, Och, oh, Nedd4, ap, Apk, mt-Co2

Caption: Potential molecular targets for curcumin in the different gene receptors and block the SARS-CoV-2 replication signaling pathway.
Paper: Curcumin Extraction, Isolation, Quantification and Its Application in Functional Foods: A Review With a Focus on Immune Enhancement Activities and COVID-19. Soubhagya Tripathy, et al. Front Nutr. 2021;8:747956. PMC8490651, F6
Pathway figure: Curcumin Extraction, Isolation, Quantification and Its Application in Functional Foods: A Review With a Focus on Immune Enhancement Activities and COVID-19
